NAADPH + 2 O2 = NAADP(+) + 2 superoxide + H(+)
Rhea reaction RHEA:86239

Left side:
- NAADPH [NAADPH(5−)]: CHEBI:235461; formula C21H24N6O18P3, charge -5; SMILES Nc1ncnc2c1ncn2[C@@H]1O[C@H](COP(=O)([O-])OP(=O)([O-])OC[C@H]2O[C@@H](N3C=CCC(C(=O)[O-])=C3)[C@H](O)[C@@H]2O)[C@@H](O)[C@H]1OP(=O)([O-])[O-]
- 2 x O2 [dioxygen]: CHEBI:15379; formula O2, charge 0; SMILES O=O
Right side:
- NAADP(+) [nicotinate-adenine dinucleotide phosphate(4−)]: CHEBI:75967; formula C21H23N6O18P3, charge -4; SMILES Nc1ncnc2c1ncn2[C@@H]1O[C@H](COP(=O)([O-])OP(=O)([O-])OC[C@H]2O[C@@H]([n+]3cccc(C(=O)[O-])c3)[C@H](O)[C@@H]2O)[C@@H](O)[C@H]1OP(=O)([O-])[O-]
- H(+) [hydron]: CHEBI:15378; formula H, charge 1; SMILES [H+]
- 2 x superoxide: CHEBI:18421; formula O2, charge -1; SMILES [O][O-]
Reaction SMILES (left to right): NC1=NC=NC2=C1N=CN2[C@@H]1O[C@H](COP(=O)([O-])OP(=O)([O-])OC[C@H]2O[C@@H](N3C=CCC(C(=O)[O-])=C3)[C@H](O)[C@@H]2O)[C@@H](O)[C@H]1OP(=O)([O-])[O-].O=O.O=O>>NC1=NC=NC2=C1N=CN2[C@@H]1O[C@H](COP(=O)([O-])OP(=O)([O-])OC[C@H]2O[C@@H]([N+]3=CC(C(=O)[O-])=CC=C3)[C@H](O)[C@@H]2O)[C@@H](O)[C@H]1OP(=O)([O-])[O-].[O][O-].[O][O-].[H+]
Status: approved, chemically balanced.

Enzymes curated in Swiss-Prot (1 proteins, 1 organisms):
- Homo sapiens (Human): NOX5, NADPH oxidase 5 (Q96PH1; experimental; PMID:34784249)

Literature: PMID:34784249
